Gja8 (MGI:MGI:99953)
GO-CAM causal activity model. Organism: Mus musculus.

Annotated activities:
- Gja8 acts causally upstream of or within lens development in camera-type eye [mutant phenotype: PMID 6877261]
- Gja8 acts causally upstream of or within camera-type eye development (results in development of retina) [mutant phenotype: PMID 15253273]
- Gja8 acts causally upstream of or within camera-type eye development (results in development of optic nerve) [mutant phenotype: PMID 15253273]
- Gja8 acts causally upstream of or within camera-type eye development [mutant phenotype: PMID 11782410]
- Gja8 acts causally upstream of or within camera-type eye development (results in development of lens fiber) [mutant phenotype: PMID 15253273]
Other statements:
- Gja8 (located in plasma membrane (part of primary lens fiber)) [direct assay: PMID 9620080]